Organism: Acinetobacter baylyi (strain ATCC 33305 / BD413 / ADP1)

Member: FAD-dependent urate hydroxylase, gene hpxO (ACIAD3540), UniProt Q6F6Y2, EC 1.14.13.113
  urate + NADH + O2 + H(+) = 5-hydroxyisourate + NAD(+) + H2O [RHEA:27329] PMID:23760935
  Cofactors: FAD
  Function: Catalyzes the hydroxylation of urate to 5-hydroxyisourate (HIU). Is involved in the urate degradation pathway to allantoin.
  Evidence for the pathway: experimental (PMID:23760935)

Pathway: urate degradation (purine metabolism) in Acinetobacter baylyi (strain ATCC 33305 / BD413 / ADP1).
